# C2c-C5a:C2b+*-*+O5a:C1b+C6a-C1b+C6a; O6a-O5a:C6a+*-*+C5a:*-*
KEGG reaction class RC02149 (atom-type changes at the reaction centre, the different atoms and the matched atoms)

Substrate-product pairs
  2-Oxoglutarate / trans-Homoaconitate

Reactions
  2-Oxoglutarate + Acetyl-CoA <=> trans-Homoaconitate + CoA (R08213)
